IFIT2 (Homo sapiens): relations recorded in Comparative Toxicogenomics Database
Pathway Commons computed the links between genes from records about chemicals. Many just mean that two genes share a chemical or a treatment in the cited papers.

IFIT2 has its expression controlled by CD14 [PMID 32796029]; IFNA1 [PMID 20370541]; IFNA13 [PMID 20370541]; IFNA2; INS [PMID 28628672]; MYD88 [PMID 32796029]; PPARA [PMID 19710929]; TGFB1 [PMID 30165855].
IFIT2 has its state changed by AQP7 [PMID 11972053, 32406909]; AQP9 [PMID 11972053, 19341753, 32406909]; AS3MT [PMID 28537708, 32406909]; CTSL [PMID 23968587, 32406909]; GSTO1 [PMID 16930657, 32406909]; PNP [PMID 12928150, 19248796, 32406909]; SLCO1B1 [PMID 16479312, 32406909].
IFIT2 is affected by (-)-demecolcine [PMID 23649840]; 1-chloro-2,4-dinitrobenzene [PMID 17374397]; 17beta-estradiol [PMID 19484750, 21185374, 30165855]; 2,2',4,4'-Tetrabromodiphenyl ether [PMID 23146750]; 22-Hydroxycholesterol [PMID 19426978]; 3-isobutyl-1-methyl-7H-xanthine [PMID 28628672]; 4-(ethoxymethylene)-2-phenyloxazol-5-one [PMID 17374397]; 5-fluorouracil [PMID 16101138]; Arsenic Trioxide [PMID 26705709]; Copper [PMID 24690739]; DDT [PMID 25014179]; Enterolactone [PMID 19167446]; N-acetyl-L-cysteine [PMID 34051100]; S-(1,2-dichlorovinyl)-L-cysteine [PMID 35811015]; Vincristine [PMID 23649840]; aflatoxin B1 [PMID 27153756]; all-trans-retinoic acid [PMID 23724009, 23830798, 33167477]; arsenite(3-) [PMID 32406909]; benzene [PMID 20359517]; benzo[a]pyrene [PMID 19770486, 30453624]; benzo[a]pyrene diol epoxide I [PMID 20382639]; bis(2-chloroethyl) sulfide [PMID 25102026]; bisphenol A [PMID 29275510, 31601247, 32145629, 34585602]; butanal [PMID 26079696]; calcitriol [PMID 16002434].
IFIT2 is affected by cisplatin [PMID 27392435]; coumestrol [PMID 19167446]; cyclosporin A [PMID 20106945, 27989131]; dexamethasone [PMID 28628672]; dichloromethane [PMID 20359517]; dieldrin [PMID 34051100]; dimethylarsinous acid [PMID 23876855]; disulfiram [PMID 24690739]; doxorubicin [PMID 29803840]; ethyl methanesulfonate [PMID 23649840]; ethylbenzene [PMID 20359517]; formaldehyde [PMID 23649840, 28937961]; indometacin [PMID 28628672]; lead(0) [PMID 28903495]; lipopolysaccharide [PMID 15860229, 25890327, 26582142, 27339419, 35811015]; methyl methanesulfonate [PMID 23649840]; methylarsonous acid [PMID 22108045, 24625837, 25177542]; methylmercury chloride [PMID 34089799]; nickel atom [PMID 24768652]; nickel sulfate [PMID 17374397]; o-xylene [PMID 20359517]; paracetamol [PMID 21420995, 29067470]; perfluorooctanoic acid [PMID 37738295]; phenobarbital [PMID 19159669]; pirinixic acid [PMID 19710929].
IFIT2 is affected by poly(I:C) [PMID 34051100]; polychlorobiphenyl [PMID 21334430]; raloxifene hydrochloride [PMID 14699072]; ribonucleotide; silicon dioxide [PMID 23806026, 25895662]; sodium arsenite [PMID 22714537]; sulforaphane [PMID 26833863, 31838189]; tamoxifen [PMID 14699072, 20937368]; temozolomide [PMID 31758290]; toluene [PMID 20359517, 22967744]; trichloroethene [PMID 20359517]; urethane [PMID 28818685]; valproic acid [PMID 25979313, 29154799]; zidovudine [PMID 20370541].
IFIT2 is in a complex with G3BP1.